Organism: Psychrobacter cryohalolentis (strain ATCC BAA-1226 / DSM 17306 / VKM B-2378 / K5)

Member: Elongation factor P, gene efp (Pcryo_1950), UniProt Q1Q9C6
  Location: Cytoplasm
  Function: Involved in peptide bond synthesis. Alleviates ribosome stalling that occurs when 3 or more consecutive Pro residues or the sequence PPG is present in a protein, possibly by augmenting the peptidyl transferase activity of the ribosome. Modification of Lys-34 is required for alleviation.
  Evidence for the pathway: by sequence model

Pathway: polypeptide chain elongation (protein biosynthesis) in Psychrobacter cryohalolentis (strain ATCC BAA-1226 / DSM 17306 / VKM B-2378 / K5).
